# MIG1 regulon (part 2 of 2)

Organism: Saccharomyces cerevisiae S288c
Source: YEASTRACT+
Targets: 2903 genes: 359 with DNA binding evidence, 2754 with expression evidence, 210 with both
Sign: positive means that the factor raises the gene's expression

YPL113C, YPL039W, HAL1, ICL2, CSR2, COG4, AXL1, GDH3, CYC3, PRX1, YBR012C, REG2, YIL080W, AAP1, YER067C-A

Microarray analysis - WT vs TF Deletion (indirect evidence; Reimand 2010, PMID 20385592). Strain BY4741; S288C; R1158. Condition: Standard YPD conditions Dataset ewxtracted from The Longhorn Array Database (LAD). Transcription factor gene deletion. Genes positively regulated (110):
YBR089W, FES1, TPS1, OPY1, ATG42, RVS161, PTP1, GGC1, PPH21, ARP2, YDL023C, GPD1, AIM7, PPH3, BMH2, HSP42, YDR209C, YDR222W, EDC2, ALD5, YER079W, MET6, MDJ1, WWM1, HIS2,
QCR6, ARI1, PNC1, MIG1, UGA1, PIL1, PHB1, LSB1, YGR137W, ARG4, COX6, GRE3, YHR214W, YHR214W-A, AYR1, RPI1, ATP12, BNA1, CYC1, BAT2, MRP8, YNK1, YKL066W, MMO1, PHD1,
CAP1, MET14, COX12, ICT1, TOS4, CPR6, YLR217W, YLR269C, DCS1, YLR294C, ERO1, ARG7, ABF2, AIP1, LAF1, DDR48, YMR173W-A, ORA1, DSK2, PRE5, PCL1, ERG24, NNR1, YGP1, MIC27,
RAS2, CPR8, AGA1, YNR065C, GRE2, YOL150C, TOS7, CYT1, CDC21, HIS3, YOR203W, MCT1, MUM3, MBF1, FAA1, SCP1, PHR1, PAU21, SAM4, HSP82, TPK2, CUP9, SVS1, ALD6, SWI1,
LSP1, TIP41, CTR1, KRE6, YAR068W, PIN4, CPP1, YBR053C, MRX18, YBR071W

Microarray analysis - WT vs TF Deletion (indirect evidence; Reimand 2010, PMID 20385592). Strain BY4741; S288C; R1158. Condition: Standard YPD conditions Dataset ewxtracted from The Longhorn Array Database (LAD). Transcription factor gene deletion. Genes negatively regulated (92):
PHO5, CTP1, PHO89, MAL33, MAL31, YDL242W, SNF3, STP4, RLI1, MTH1, PHM6, SUR2, HXT7, HXT6, HXT3, APT2, ERG28, VTC1, AQY3, ZNF1, YFL051C, RPO41, VTC2, HXK2, ECL1,
ATF2, MPC3, MAL11, YGR290W, ARN2, GUT1, CPR2, HXT5, SPL2, PHO12, IMA3, YIL067C, PHO86, VTC4, CBF1, YJR146W, YSR3, UBP11, MMP1, FPS1, RIX7, GAL2, ALT1, YLR162W, UPS1,
TOP3, JIP3, YML131W, RPM2, YML090W, GSF2, PLB2, HXT2, RCH1, ARG80, YMR085W, YMR103C, YPK2, NDE1, RGM1, SPG5, TDA1, ADE4, MPF1, ESBP6, HXT17, IZH4, IZH2, GPN2, MCH5,
FIT2, FIT3, GAL4, ODC1, SUR1, ECM23, VTC3, CTF19, IRC15, RRP12, YPR027C, PHO11, REG2, YBR051W, TAT1, SDC25, YIL171W

SWATH- and DIA-based proteomic workflow (indirect evidence; Xiao 2018, PMID 29611422). Strain ScY01 . Condition: YPD at 40 and 30.C separately for 14 h . Genes positively regulated (34):
FES1, SSE2, GPM2, NTH1, HSP42, HSP31, MDJ1, HSP12, HXK1, PNC1, NQM1, SOL4, HXT5, GRE3, COX23, SUC2, OM45, CBF1, YJR096W, MRP8, TFS1, CPR6, TMA10, MSC1, NDE1,
ALD3, GAD1, NNR1, YGP1, IMA2, ARG1, DCS2, HSP26, TDH1

RNA-seq analysis - WT vs TF Deletion (indirect evidence; PMID 37643155). Strain MEP. Condition: YPD,48h: Cells were grown in YP + 2% glucose (YPD) at 30°C, 200 rpm and mother cells were harvested 48h after estradiol addition (added at 2h post-inoculation). Genes negatively regulated (502):
PAU8, VID24, ALG1, BMT2, MRPS9, YSW1, CNS1, DTR1, YBR184W, FTH1, MET8, AAG1, REI1, SLM6, CTP1, YBR292C, PCA1, PHO89, MAL33, MAL32, PAU24, VBA3, CHA1, SPS22, HBN1,
FRM2, MRPL32, ARE1, YCR050C, PAU3, YDL186W, RGT2, YDL124W, PMT5, SYO1, PRM7, BSC1, PRP9, GAL3, SNQ2, GCV1, ENA2, HEM13, IPT1, PPH3, ILT1, MRPL1, TRM82, SND1, MSS116,
MSS4, UPC2, YAP6, AKR1, PEX10, MSW1, CCC2, MTH1, PHM6, TFB1, HXT3, MRP1, ATO3, UTP5, CYM1, APT2, UTP6, TSA2, NHX1, YDR476C, SLD5, PUF6, PLM2, GNP1, GRH1,
SPS2, SPS1, HLR1, FIT1, PAU10, DSF1, YEL067C, HPA3, SIT1, PAU2, GLY1, URA3, MIT1, TIR1, VHR2, ARG56, RNR1, PTP3, SPR6, FTR1, TMT1, PUG1, DAK2, FET5, RPL22B,
PAU5, LSB3, MET10, RRT5, CDC26, IRC7, PAU11, ZRT1, MTO1, MIG2, TPN1, SPO74, SUA5, RRT6, YGL138C, RMD9, AFT1, MNP1, MRH4, YGL039W, YGL034C, PDR1, COG7, EFM5, NMA2,
YGR035C, CAX4, SPR3, VHT1, YGR079W, PDC6, UTP22, DRN1, TPC1, FHN1, THI4, ECL1, NAT2, CCM1, GTO1, CYS4, NSR1, RTS3, ATF2, RNR4, YPP1, YGR201C, SLI1, RTA1, PEX21,
YAP1802, MPC3, MTM1, TNA1, YGR273C, YOR1, IMA1, MAL12, PAU12, ARN2, PAU13, ARN1, EFM1, VMR1, GUT1, YHL012W, MRP4, YHI9, NCP1, DOG2, CIC1, YHR054C, RSC30, PCL5, MSR1,
HXT1, DMA1, COX23, CIA2, NDT80, ANS1, SPL2, CTR2, OYE2, PFS1, UTP9, RIX1, AIM46, YHR214W, PHO12, PAU14, SUC2, ATG32, RPL16A, POR2, BMT5, LYS12, UTP25, SER33, SPO22,
MAM33, YIL067C, RNR3, RGI2, VHR1, GPP1, MMF1, YIL014C-A, PDR11, TIR3, EGH1, YAP5, MGA2, GTT1, PAU15, REE1, YJL213W, CBP1, NUC1, DAS1, MRS3, PHO86, UTP10, SET4, YJL028W,
VTC4, ANB1, YJR056C, JJJ3, JHD2, IBA57, HMS2, BAT2, YJR149W, DAN1, DAN4, PGU1, PAU16, YKL222C, MCH2, PTK1, MRP49, RSM22, MRPL31, CMC1, RRN3, OAC1, AAT1, HOT13, DHR2,
OSI1, NUP100, LAC1, MET14, MRPL13, IRS4, MRS4, YSR3, TRM2, MRPL20, UBP11, BAS1, PAU18, MHT1, MMP1, GTT2, FRE6, PAU17, YEH1, COX17, ORC3, THI73, SMF3, ERG3, BMT6,
XYL2, ALT1, XDJ1, SUL2, ICT1, YLR108C, YLR126C, APC2, TIS11, FRE1, ECM22, BOP2, CDA2, CIS1, DIC1, INA1, DIF1, PAU4, PHO84, YML083C, HUG1, PRM6, RRN11, YMD8, AMD1,
YML6, ERG6, HXT2, SOK2, SPO20, MRPL3, PEX12, MSN2, FET3, CTF13, SNO1, SNZ1, LAF1, RRB1, RGM1, YMR206W, ADG3, FAA4, GTO3, ROY1, ATR2, HAS1, UPA2, YMR317W, FET4,
PAU19, HXT14, MET2, ALP1, LYP1, ATX1, ZWF1, PDR16, MER1, PSY2, MRPL22, RIA1, YNL162W-A, AAH1, TEP1, NAF1, DBP2, INP52, EOS1, RPL9B, YNL040W, RLP7, DOM34, TIM23, RSM19,
MRX15, BIO5, PUL4, YNR064C, YNR068C, MAN2, PAU6, BDS1, PAU20, ENB1, FRE7, PPM2, ARG8, GAS4, TRM11, SPO21, GPD2, ARG1, GAL11, IFM1, RCL1, TSR3, TIR4, TIR2, AUS1,
YOR012W, AKR2, TOM6, RSB1, SKI7, BUD21, ATX2, DIA2, RAS1, SIA1, MRPL23, ATG40, PDR5, PET123, SPR2, MCT1, ISU2, KIN4, HES1, RDL2, CPA1, MCH5, COT1, PMT3, PDR10,
MRS2, TEA1, YOR338W, GDS1, VTS1, PDE2, FRE3, FIT2, FIT3, FRE5, YOR389W, PAU21, PAU22, PBI1, HFI1, ATG41, NEW1, AFT2, YIG1, RPL7B, GUP2, RTT10, COX10, PRM4, ISU1,
NAN1, MSD1, MSY1, YPL088W, RPS9A, YPL080C, UBP16, YPL068C, LEE1, ISM1, SRL4, TRM44, SMA1, VTC3, HAT1, PDH1, SUT2, MRX21, SMK1, SPE3, MED1, YPR078C, COG4, CTR1, RRP9,
NOC4, GDH3, GCV3, LDS1, YAR068W, PHO11, PAU9, SRO77, RTG3, BNA4, ROX3, KTI11, TOD6, HIR1, PDR3, FIG1, GIP1, FMP23, NRG2, BAP2, TAT1, AAC3, ARG3, UTP18, BIT61,
LOH1, IRC18, NFT1, YKR104W, TYC1, YDR098C-A, LYS20, YGL188C-A, YHL009W-B, SNR11, YHR175W-A, YIL082W-A, YIR018C-A, YJL113W, LSO1, YKL068W-A, YML045W, MIP6, YOR343W-B, YOR343W-A, YBR012W-B, YLR410W-B, YMR050C, YOR192C-B, YNCG0002C,
SRG1, YPR145C-A

RNA-seq analysis - WT vs TF Deletion (indirect evidence; PMID 37643155). Strain MEP. Condition: YPD,48h: Cells were grown in YP + 2% glucose (YPD) at 30°C, 200 rpm and mother cells were harvested 48h after estradiol addition (added at 2h post-inoculation). Genes positively regulated (565):
PHO3, PHO5, TPS1, VMA2, ATG42, TBS1, APD1, AMN1, TOS1, SSE2, EHT1, YPC1, DUR12, AME1, SDS24, PYC2, OM14, VVS1, YBR242W, SHM1, SDH8, COS2, GRX1, AGP1, YCP4,
RVS161, HSP30, PMP1, OCA4, AIM6, SHR3, RTN2, INH1, PCL9, DLD1, GLT1, DHH1, VCX1, PCL2, TMA17, YDL086W, YDL085C-A, BDF2, COX9, IDP1, PSA1, STP4, PRP11, MRX9, ERP3,
ATP16, TRP1, DAD1, MIX14, MRH1, ARO3, NRG1, TPI1, DET1, PST1, DOS2, FMP16, TPS2, SED1, KGD2, HSP42, SDH4, CDC1, CAB5, COQ4, HTB1, HTA1, PMP3, DPP1, DPL1,
ATP5, CPR5, DAD4, TIM11, YDR338C, YPQ2, CNL1, GGA1, EAF1, YPR1, ATP17, RGA2, YDR415C, PPN1, GUK1, TRS31, JIP4, IZH1, ITR1, SPG3, PSP1, GIN4, GRX2, SNA2, QCR7,
HSP31, AFG1, CYC7, HYP2, MTC7, RIP1, MNN1, GPA2, PIC2, DOT6, SHO1, DSE1, RSP5, YER134C, COX15, MYG1, RAD4, SEC53, HAC1, AGX1, HSP12, WWM1, YPI1, QCR6, KGD4,
PDE1, EDC1, SIP2, COX13, COX4, AIM14, GPG1, CDC20, HNM1, PKP2, OLE1, OCH1, MIG1, SCW11, PMA1, STF2, MSB2, VMA7, YGR026W, BUD9, SCM4, PIL1, CTT1, CLB1, CLD1,
TPO2, GPC1, QCR9, CRH1, BNS1, YHB1, SPG1, LSC2, SOL4, MGA1, RIE1, BIO2, WSC4, RIM4, LAG1, QCR10, SOD2, TDA3, VMA16, MSC7, COX6, CUP1-2, LAM4, FUR1, IGO2,
CHS7, DSE2, NVJ1, SMN1, CSS1, GUT2, OM45, KGD1, AYR1, SIM1, RPI1, XBP1, SGA1, RPN2, PKP1, NRE1, IRC24, HYR1, YPS6, ELO1, CPS1, TOH1, ERG20, QCR8, TPK1,
FBP26, ROQ1, YAK1, URA2, MDV1, MEF2, CHS6, CYC1, PTK2, MIR1, TMH11, SFC1, ATP2, RSF2, PMT4, MGM101, URA1, ASH1, FAS1, TPO5, PIR1, PIR3, GPM1, MCR1, SDH1,
SDH3, SSH4, HAP4, APE1, HSL1, CWP2, CWP1, YJU3, YKL091C, MDH1, YNK1, MSN4, BLI1, FBA1, CSE4, PHD1, VPS24, UGP1, ATP7, PRY2, MIC60, GAP1, PLN1, CCP1, OMA1,
TGL4, SRL3, PTR2, PCK1, SKG1, SDH2, TPO1, ISA1, EMC6, COX12, FCF2, SIC1, YPS3, PUT1, GID11, ACS2, RNH203, ASP3-3, SEC10, UPS2, TAG1, IDP2, TFS1, ATG26, MMR1,
NCW2, PBA1, ENT2, HRD3, PNP1, MSC3, CCC1, YLR225C, THI7, CSC1, MAP1, RCK2, SSP120, SYM1, NDL1, YLR257W, GSY2, DCS1, CMG1, RSO55, CTS1, COQ11, ATP14, YLR297W, ECM38,
EXG1, ATG39, YLR326W, CHS5, MID2, SPO77, FKS1, YLR345W, ORM2, NIT3, BUD8, ATG33, ADE13, ARC18, ROM2, STP3, FBP1, CTF3, IKI3, REH1, COX8, BDF1, PUN1, URA4, DCK1,
ATG17, CRN1, SEN1, IMD3, CNA1, CAR2, VMA6, FMP27, YLR456W, GAB1, MSC1, NDI1, YML119W, TSL1, ATP18, WAR1, FPR3, TCB3, SML1, YML053C, SUR7, PSP2, GLO1, MIX17, ADI1,
ERG5, UBC7, EIS1, MCM1, AAC1, ARG7, SEG1, YMR090W, HFD1, NCW1, GID8, GAT2, NDE1, ALD3, DDR48, SIP18, FPY1, CLN1, GAS3, YHM2, GAD1, HOR7, COX7, TIF11, RSN1,
PRC1, YME2, UBP15, SCW10, GAS1, GLC8, SNO4, COS1, EGT2, VNX1, PCL1, GOR1, ATG4, SLZ1, YNL190W, MDG1, YGP1, NSG2, MEP2, YNL134C, FYV6, CYB5, YAF9, LEU4, MIC27,
YPT53, NST1, TPM1, SUN4, YNL058C, POR1, COX5A, HHT2, HHF2, YNL018C, PBI2, PYP1, CIT1, ARE2, CPR8, ARC35, FPK1, DSE4, HPF1, RIB4, RRP40, MDH2, SMF1, ZEO1, NDJ1,
ATP19, DDR2, OPI10, GAS5, YOL029C, PLB3, CSI2, SLG1, PEP12, VHS3, YNG1, CYT1, TCB1, YOR097C, RGS2, ADE2, AFI1, PNS1, HEM15, LIP5, AIM41, RCN2, DSC3, SRL1, CDC31,
DSE3, HRK1, TPO4, MBF1, RAX1, SFG1, FAA1, VMA4, CIR2, ALD4, GDH1, PHR1, ATP15, CLN2, YPL247C, FAS2, DAP1, SVS1, AIM44, RNY1, IDI1, CAR1, CQD1, DPC25, GLR1,
ATP4, ALD6, RET3, LSP1, ATP20, AGC1, ATH1, YOP1, GLN1, TKL1, TMH18, PIS1, NCE102, SUE1, TPO3, TDA6, KRE6, QCR2, COX1, AI1, AI2, AI3, AI4, AI5_ALPHA, AI5_BETA,
ATP6, AIM2, FUN12, FUN19, CCR4, ATP1, MRX3, MAP2, ATG8, SHP1, COR1, ECM13, FUI1, PRE7, PET9, YBL029C-A, YBL029W, ACH1, HTA2, HTB2, HHF1, GRX7, CSG2, ATP3, FAT1,
YRO2, MRX18, TIP1, YBR071W, ECM8, ECM33, TEC1, UBX6, COQ21, YCR024C-B, YER053C-A, YGR240C-A, YHR007C-A, RDN5-6, RDN58-2, DPI8, YLR157C-C, YLR156C-A, RDN37-2, YLR154C-H, YLR154C-G, YLR342W-A, YML039W, ITS1-1, COA2,
SNR30, SNR33, SNR63, YLR159C-A, YDR524W-C, YLR157W-D, MEO1, RDN5-1, MIN7, RDN5-2, RDN5-3, RDN5-4, RDN18-1, YHR054C-B, YMR008C-A

RNA-seq analysis - WT vs TF Deletion (indirect evidence; PMID 37643155). Strain MEP. Condition: YPD,log: Cells were grown in YP + 2% glucose (YPD) at 30°C, 200 rpm and harvested at log phase as a young control. Genes positively regulated (932):
PHO3, PBY1, FES1, YMC2, LYS2, GRS1, VMA2, MEC1, MAK5, SUP45, RPB5, CNS1, IFA38, TYR1, SMY2, RPS6B, GDT1, RPS9B, RPL21A, PYC2, MCX1, YBR242W, ENP1, ARO4, SHM1,
REI1, SLM6, EFM2, DUG2, APE3, PHO89, KRR1, SPB1, SRO9, GFD2, RRP7, ILV6, RRP43, BUD23, CTR86, PWP2, RSA4, SSB1, NOP6, SHR3, NHP2, TRM8, GGC1, RPL35A, GLT1,
NRP1, FAP7, SAS10, RPC53, NOP14, CCT4, UBP1, EXP1, NUP84, TRM3, RRP42, GET3, SRP14, SUB2, RPS16B, RPL13A, RPL31A, BRE1, IDP1, SYO1, TSR1, LHP1, PRP11, SIR2, NAT1,
PUS9, DBP10, NOP1, YRB1, DAS2, FAL1, SES1, NSI1, MRH1, LYS14, ARO3, KRS1, ENA5, ENA2, ENA1, RPC11, VMS1, MAK21, LCB2, RPS13, RRP8, RRP1, RLI1, MSH6, ARX1,
FOB1, VBA4, TRM1, ARO1, MKC7, GIR2, RPA14, YDR157W, HOM2, ACL4, TRM82, SUP35, SCC2, ATC1, CCT6, RVB1, RKM2, YDR209C, GCD6, TCP1, RAD9, YDR222W, LYS4, SEC26, SNU56,
PRP28, MNN10, RKM4, HEL2, BFR2, SUM1, SSF2, ASP1, UTP4, GPI8, FCF1, YDR341C, YDR344C, SVF1, BCP1, CDC40, ESF1, NKP1, EFT2, UBA2, SXM1, UTP5, URH1, RRP17, TIF35,
ECM11, RPS17B, UTP6, RPS18A, GUK1, SPP41, RMT2, RPL27B, PHO8, PUF6, ITR1, RPL37B, RBA50, DLD3, POL5, RPL12A, HYP2, MTC7, BUD16, SNU13, EDC3, MNN1, NOP16, NUG1, TMA20,
GCD11, MIG3, ARB1, SAH1, CAJ1, TPA1, HOM3, HIS1, FCY2, FCY21, ALD5, RPS24A, UTP7, ILV1, DOT6, TRP2, MET6, RPS8B, KAP123, TMN3, BOI2, RPL23B, SHO1, RSP5, NSA2,
LCP5, RPS26B, YER137C, SPT15, PEA2, MYG1, PAB1, BRR2, SEC53, CAF16, BUD27, SPB4, DEG1, LOC1, NIC96, GCN20, SMC2, RPL2A, MNT2, ZRT1, RAI1, GUS1, VRG4, NCS6, ARO8,
GCN1, COX4, ROK1, SPO74, SUA5, CDC43, INO80, ARO2, RPL9A, FLC3, RPL1B, RPS2, PRP43, NSA1, ARC1, RPL28, LSG1, SRM1, NUP145, DBP3, NPY1, MIG1, RPL24A, CGR1, TRP5,
GET1, PMA1, TIM21, RPL26B, YGR054W, UPF3, PAC10, SLX9, GCD2, RPL11B, PIL1, UTP22, DRN1, VAS1, RRP46, NOP7, VOA1, SPT6, RPS23A, PPT1, ASN2, VSB1, UTP8, FHN1, ENP2,
RPL24B, CYS4, CHO2, MTR3, NSR1, TIF4631, RBG2, HGH1, HIP1, SKI6, ELP2, YGR210C, ZPR1, RPS0A, SMI1, SDA1, BRF1, NOP19, TNA1, MES1, FOL2, EFG1, RNH70, PXR1, UPA1,
EFM1, YHL026C, OTU2, YHL012W, PRS3, LAG1, RPL14B, TCD1, RPL27A, ARD1, ARG4, DED81, YHR020W, RRM3, ERC1, BCD1, CIC1, VMA22, RPP1, SSZ1, RRP3, SSF1, DYS1, RRP4, TRM5,
NMD2, LRP1, IPI1, RPF1, GAR1, HXT1, TRA1, SBE22, YHS7, FUR1, RPL42B, RPC10, DCD1, CRP1, IMP3, DBP8, NMD3, UTP9, RIX1, PPX1, SCH9, SKN7, IMD2, CSS1, MCM10,
MLP2, CCT2, RPL16A, RRT14, STH1, HPM1, SHQ1, DPH1, BMT5, UTP25, AIR1, THS1, RPS24B, EFM4, YRB2, RPL34B, SYG1, TED1, RPB3, HIS6, FAF1, RPL2B, CFD1, SQT1, YVH1,
NUC1, LAA1, ACO2, PHO90, RPS14B, RPS22A, ATG27, RPL17B, RPA34, SFH5, TIF2, RPS21B, LCB3, URA2, TRK1, GCD14, MTC1, ALB1, CCT7, UTP10, SAP185, RRN7, CCT3, RPC17, NOP9,
CCT8, CTK2, MPP10, MRX12, SUI2, TMA22, YJR015W, ILV3, BNA1, GEA1, CPR7, URB2, CYC1, RPA12, CCT5, HAM1, LIA1, NPA3, HOC1, JJJ3, ADO1, CPA2, ILM1, RPS5, YJR124C,
NMD5, RPS4A, URA1, LOS1, YKT6, DPH2, SPE1, LOT5, PRS1, LST4, TPO5, SNU114, EBP2, TPK3, SRP102, LTV1, RRN3, OAC1, RAD27, KTI12, AAT1, UTP11, RRP14, TEF4, DHR2,
NUP100, TMA19, MAE1, TCD2, MAK11, URB1, MRT4, RPL14A, AUR1, MET14, DBP7, RPC37, GCN3, CAF4, TRM2, TIF1, UTP30, LAS1, TRZ1, RPF2, NUP133, HBS1, SRP40, MLP1, BAS1,
YBT1, RPL8B, GRC3, RIX7, DPS1, SOF1, DRS1, NOC3, CMS1, RLP24, PPR1, BRE2, PML1, MEU1, SDO1, RPL15A, RAD5, RPS0B, FCF2, FRS1, RPL22A, BMT6, FYV7, RFU1, BUD20,
RPL10, EMP70, REA1, REX3, DIP2, ZRT2, NHA1, ACS2, RPS31, CBF5, SAM1, RPL37A, EMG1, PWP1, NOP56, YKE2, RSA3, UTP13, IFH1, GPN3, YEF3, YCS4, DBP9, YLR287C, GCD7,
MET17, IMH1, RPS25B, SGD1, FKS1, KAP95, YLR363W-A, ELO3, IKI3, AFG2, DUS3, RPL31B, UTP21, YLR419W, URA4, IMD3, TSR2, RPS1A, VMA6, FPR4, LEU3, ERO1, VAN1, DAT1, YML108W,
URA5, SEC65, NUP188, VPS9, YML096W, UTP14, UFO1, YML082W, TDA9, DUS1, FPR3, RPL6A, COG8, ORC1, RPS1B, OGG1, IMD4, RRN11, RPS18B, RPS17A, NSE5, APT1, YML018C, SPT5, TRM12,
BUD22, MCM1, ERB1, ARG7, SEC14, VBA1, UTP15, ILV2, ASC1, STO1, ECM16, RRB1, RPS16A, TIF34, MMT1, RTP1, HSC82, HFA1, DML1, GUA1, UBP8, RRP5, RPS10B, TRI1, RNT1,
YHM2, RPL20A, ZRC1, RKR1, TRM732, TIF11, PRP24, TMA23, FCP1, HAS1, ATM1, PSE1, NIP1, UPA2, EMW1, KRI1, RPS19B, TRF5, PUS4, RFC3, HCH1, ORC5, FOL1, GIS2, RAD50,
RPA49, CRS1, VPS75, SUI1, KEX2, CSL4, JJJ1, POP1, SSB2, RIO2, PSY2, DUG3, SRP1, UBP10, IPI3, RPS3, NOP13, RIA1, YNL162W-A, RPC31, AAH1, KRE33, NRK1, NAF1, NMA111,
NCS2, RPC19, DBP2, CYB5, NOP15, LEU4, RPS7B, YNL095C, TOP2, MKT1, IMP4, RPL16B, AQR1, YDJ1, GCD10, NOP2, SNI445, YNL040W, RCM1, PUB1, PYP1, HRB1, RLP7, DOM34, RPC34,
URK1, SMM1, MPP6, SEC12, BUD17, ZNG1, DBP6, MVD1, LYS9, NOG2, ESF2, HOL1, BIO4, YNR061C, NOP8, RIB4, RRP40, PPM2, ARG8, CDC33, ALR1, YGK3, RPL25, MDH2, TRM13,
TRM11, PAP2, ITR2, WRS1, TRM10, YPQ1, REX4, BRX1, MDM20, PRS5, ARG1, PSH1, NOP12, YOL029C, TSR4, DIS3, RCL1, TOP1, RRP6, UTP23, TSR3, SFM1, DBP5, ETT1, NOB1,
CKA2, RPL3, BUD21, TMA46, RKI1, RPS7A, NUP1, RAS1, LEU9, RPO31, RTC5, RIO1, LEO1, EFT1, THI80, PNO1, RPB2, SLP1, SME1, GLN4, MPC54, LIP5, NOC2, RET1, NPT1,
RUD3, RFC1, ODC2, RPB8, RPL33B, ABP140, PUS7, TMA16, SEC63, GCD1, PAC1, VPH1, YTM1, YOR283W, RRP36, RPS10A, RRS1, CPA1, RRG7, SNU66, NOP58, RPL20B, PRO2, PDR10, ALA1,
TEA1, RPA43, RPA190, REV1, PRT1, RPS12, GDH1, SAM3, SAM4, DIM1, KEL3, RPL36B, RBD2, YPL245W, HUT1, SRP68, YAR1, SUI3, RVB2, NEW1, RPL1A, BMS1, PUS1, NIP7, TYW1,
RPL7B, RSA1, MF(ALPHA)1, RTT10, SPT14, CDC60, TGS1, NOP53, RPL33A, NAN1, TFB2, IDI1, SSE1, NOG1, GLR1, RPS6A, ELP3, MOT1, RPL21B, PDR12, MNN9, NOP4, EGD1, PMA2, TRM44,
RRP12, RQC2, RPA135, TIF6, RLF2, NTO1, HTS1, GLN1, TIF5, TAH18, ARO7, MED1, TKL1, TEF1, SUA7, SRP54, RPL11A, RPC40, MRD1, MRI1, RPS23B, RRP9, LOA1, RRP15, NOC4,
ASN1, YPR148C, TIF3, JIP5, RPO26, RPC82, COX1, AI1, AI2, AI3, AI4, AI5_ALPHA, AI5_BETA, SNR84, SNR86, OLI1, SCEI, ECM1, RBG1, FUN12, POP5, MYO4, MAK16, ATS1, FUN30,
SEN34, BUD14, RPL32, RPL23A, NUP170, ILS1, PRS4, UBP13, SKT5, TOD6, FUI1, PRE7, URA7, YBL036C, YBL028C, RPL19B, NCL1, RFT1, RRN6, UTP20, KAP104, OLA1, RKM3, RPL4A, HMT1,
PRP6, TRM7, PFF1, ECM33, MIS1, RPL19A, RFC5, TRL1, SCP160, UTP18, NUP82, MTR4, NUP192, HCA4, YCR024C-B, YGR161C-D, YAR010C, TLC1, YIL046W-A, LYS21, YLR264C-A, YLR342W-A, MIP6, YPL257W-B, YPR158C-D,
21S_RRNa, SNR55, SNR63, YBR012W-B, YDR261C-D, YJR029W, YPR158W-B

RNA-seq analysis - WT vs TF Deletion (indirect evidence; PMID 37643155). Strain MEP. Condition: YPD,log: Cells were grown in YP + 2% glucose (YPD) at 30°C, 200 rpm and harvested at log phase as a young control. Genes negatively regulated (785):
PHO5, VID24, AIM3, ALG1, CBP6, MRPL36, TPS1, AGP2, ATG42, MRPS9, ARA1, TBS1, SSE2, EHT1, FZO1, YPC1, MBA1, KTR4, COS111, FTH1, SDS24, OM14, MRPS5, RCF3, MRPL37,
SDH8, SAF1, MRPL27, MAL33, MAL31, MAL32, KTA1, YCL042W, GLK1, ATG22, LSB5, FUS1, HBN1, FRM2, MRPL32, YCP4, CWH43, SLM5, RIM1, SYP1, IMG1, SOL2, KIN82, ADY3, GUD1,
PTP1, GDH2, MRPL11, SNF3, RPL41A, DLD1, UGX2, ARF2, RPL41B, STF1, YDL124W, HEM25, TMA17, MRK1, COX9, NPC2, MRP10, MRX9, RTK1, GPD1, GPM2, OSH2, NTH1, RCR2, GAL3,
YDR010C, SNQ2, ATG31, REG1, MIX14, PST2, EHD3, RSM10, HEM13, BAP3, TGL2, YDR061W, IPT1, TPS2, SED1, PET100, AFR1, GIS1, MRX14, MRPL1, KIN1, STB3, ARG82, RSM24, SDH4,
COQ4, ADR1, COX20, MRPL7, RMD5, YAP6, AKR1, MSW1, CCC2, MTH1, MHR1, GPI11, OMS1, MRPL35, UBX5, MRPS28, HXT3, MRP1, GGA1, CTS2, BCS1, RGA2, COI1, SHE9, MRP20,
PDR15, SNX41, CYM1, PPZ2, APT2, NHX1, MRPL28, YDR476C, PEX29, PKH1, MZM1, RSM28, SDH7, EMI2, GRH1, FIT1, DSF1, SIT1, RML2, YEF1, CYC7, URA3, GTT3, UBC8, GLC3,
TIR1, HEM14, FAA2, CHO1, ZRG8, ERG28, SPO73, RSM18, PET117, GPP2, ICL1, RRT13, RGI1, AIM10, AIM11, UBP9, AVT6, YER121W, COX15, DDI1, FTR1, OXA1, ADK2, FMP10, AQY3,
DAK2, ZNF1, YFL051C, LAM5, FET5, RPO41, YFH7, CMK1, GSY1, IGD1, ROG3, KGD4, HXK1, COS12, HXK2, RMR1, MTO1, SAP4, VID30, EDC1, SIP2, GTS1, AIM14, AMS1, RRT6,
MRF1, PCL10, RSM23, VPS73, TOS8, MNP1, YGL039W, PNC1, JAC1, MPO1, PMC1, CDH1, STF2, NMA2, DPC29, IMO32, YGR035C, NQM1, RME1, TAM41, SCM4, ROM1, MRPL25, TWF1, TOM20,
MRP13, CTT1, ASK10, SHY1, YGR130C, PHB1, SKN1, ECL1, NAT2, MRPS35, CBP4, RNR4, QCR9, XKS1, PCT1, YCH1, TDA10, CIR1, RSM27, MRPL9, HSV2, DIE2, BNS1, PHB2, YHB1,
YGR237C, KEL2, YAP1802, MPC3, LSC2, SOL4, ENO1, COQ6, MTM1, HUA1, YOR1, IMA1, MAL11, MAL12, ARN2, ARN1, VMR1, GUT1, GOS1, AIM17, MRP4, DIA4, YSC84, PUT2, RRF1,
DOG2, SMF2, CUP1-1, CPR2, FYV4, GIC1, PPE1, LAM4, RTC3, MSR1, HXT4, APE4, COX23, MRPL6, YAP1801, CTR2, FMO1, OYE2, AIM18, AIM46, YIL177C, IMA3, SUC2, COA1, UBP7,
GUT2, RRD1, OM45, KGD1, QDR2, COX5B, PFK26, SGA1, FMC1, PRK1, RSM25, MAM33, YIL067C, RNR3, PIG2, CST6, YKE4, VID28, TIR3, AIM21, EGH1, YIR016W, YAP5, DAL3, GTT1,
ATP12, TPK1, YJL163C, FMP33, FAR1, FBP26, INO1, DAS1, YAK1, AIM23, NCA3, PAM16, GSH1, MRPL49, RNR2, BBC1, COX16, MHO1, TES1, PET191, HUL4, MLO127, SSC1, ANB1, PTK2,
JSN1, RSM26, RSM7, IBA57, XPT1, DAN4, MPH3, MNN4, MIA40, MST1, SDS22, ACP1, HYM1, PXA2, FAT3, NNK1, MRPL38, KKQ8, MRP49, RSM22, NNR2, MCR1, SDH1, AVT3, SDH3,
MRPL31, CMC1, MYO3, SSH4, DGR2, APE1, YPF1, YKL091C, CYT2, SRX1, MDH1, MSN4, MDM35, PTM1, AIM26, UGP1, TUL1, IXR1, PAN3, SKA1, LAC1, MRP17, MRPL13, PRY2, MRS4,
YSR3, GLG1, PAM17, GPT2, YKR075C, ECM4, MRPL20, TGL4, UBP11, FLO10, YLL053C, AQY2, FRE6, FPS1, SDH2, UBI4, FRA1, POM33, PUF3, YEH1, COX17, DNM1, YLR001C, SSK1, IZH3,
SMF3, YLR036C, PAU23, MEF1, XYL2, LAM6, SIC1, ALT1, XDJ1, GIS3, YLR112W, YLR122C, YLR125W, TIS11, RKM5, GID11, PCD1, YLR152C, ASP3-1, MAS1, TAG1, YLR177W, TFS1, UPS1, COQ9,
MSS51, QRI5, ENT2, COA4, MSC3, CCC1, ECM22, SYM1, GSY2, DCS1, PIG1, PUT7, CTS1, GUF1, ECM38, CDC25, ATG39, MRPL15, NKP2, TMA10, VRP1, YLR345W, CIS1, LUG1, ATG33,
NAM2, CCW14, ART10, ATP10, BLS1, ECM30, DIF1, CAR2, MRPL4, YRF1-4, YRF1-5, YML131W, COX14, MSC1, NDI1, BUL2, TSL1, RPM2, AIM33, CMP2, GSF2, RCF1, YML6, UBX2, MRPL39,
MIX17, YMR007W, HXT2, SPO20, MSS1, MRPL3, YMR027W, EIS1, STB2, STV1, FET3, PDL32, YMR103C, YPK2, PGM2, MYO5, HFD1, YMR114C, EPO1, RIM11, YIM1, AIM36, MRPS8, DNF3, YMR181C,
ADD37, MRPS17, SPG5, MRPL24, ICY1, YMR196W, VTI1, YMR206W, MGL2, MRPL44, COA6, GAD1, GTO3, MLO1, YMR253C, PET111, TPS3, YMR262W, PPA2, SCS7, CAT8, GPI12, MRPL33, HER2, YME2,
UBP15, YMR315W, VNX1, ATP11, MRPS18, BXI1, TOS6, CAF120, GOR1, ATX1, SLA2, ATG2, ZWF1, YTP1, PDR16, NNR1, MRPL19, YNL184C, MRPL22, MDG1, YGP1, MPF1, NAM9, YNL134C, TOM22,
ESBP6, MRP35, YNL115C, INP52, MIC27, YNL092W, SWS2, MLF3, MSK1, LAT1, POR1, LAP2, PBI2, YNL011C, MRP7, CIT1, ATO2, TIM23, ATP23, MRPL50, SOL1, EGO4, MRPS12, RSM19, COQ2,
PET494, BIO5, ENB1, FRE7, GRE2, PKH2, DUF1, ATG19, SDH5, MAM3, AIM39, GAL11, RRT8, MSE1, GAS5, IFM1, PLB3, DNL4, TIR4, RTS1, AHC1, CUE5, TOM6, RSB1, VHS3,
AZF1, GCY1, CAT5, RUP1, LSC1, MRPL23, ATG40, PDR5, ISN1, PET123, DCS2, TUF1, AIM41, MCT1, ISU2, HER1, WTM1, PNT1, RDL1, RDL2, YOR289W, MCH5, COT1, SCD5, PYK2,
CIN1, MSC6, CIR2, HAP5, ALD4, FIT2, FIT3, FRE5, PHR1, GAL4, USV1, MMT2, FLC1, CBP3, PGC1, OXR1, UIP4, RTC6, MRPL40, COX10, OYE3, DAP1, ATG29, SET6, PEP4,
ODC1, COX11, DBP1, MRP51, YPL113C, MSD1, MGR2, MSY1, PNG1, YDC1, GCR1, UBP16, MUK1, RGL1, MFM1, GRX5, LEE1, ISM1, PHO85, SKS1, HST2, MRPS16, LSP1, PDH1, YPR003C,
AIM45, HAL1, ICL2, YME1, ATH1, CSR2, ERV2, MSF1, ISA2, OPY2, MRL1, NVJ2, YPR099C, MRPL51, COG4, ISR1, RGC1, SCD6, TOM5, PIN3, NCA2, GPH1, MRP2, GDB1, GDH3,
BDH2, BDH1, CYC3, PRP45, GIP4, SNC1, FRT2, PSK1, VPS8, ECM21, MRP21, BOI1, PRX1, CMC2, PIN4, EDE1, MRPL16, APL3, RIB1, LDB7, PDR3, NTH2, DSF2, POA1, SCO2,
SCO1, TCM62, ZTA1, FMP23, REG2, RFS1, YBR053C, AKL1, HSP26, IML2, PRY1, PRY3, YJL070C, MPM1, MRPL8, COA3, IKS1, MHP1, SNX4, ECM19, YPR204W, COQ21, YDR003W-A, MIN10, YGR204C-A,
SNR11, GIP2, CMC4, AAP1, NAG1, SRG1, COX26, CMI8, RUF5-1, YHR052C-B

Systematic name: YGL035C
Product: transcription factor MIG1
